Relations of Homo sapiens TMPRSS5 in Comparative Toxicogenomics Database, through Pathway Commons
Gene-to-gene relations here were derived automatically, often by joining two papers through a shared chemical. They need not mean that one gene acts on the other.

TMPRSS5 is affected by CGP 52608 [PMID 28238834]; S-(1,2-dichlorovinyl)-L-cysteine [PMID 35811015]; aristolochic acid A [PMID 33212167]; benzo[a]pyrene [PMID 27901495]; bisphenol A [PMID 31601247]; copper(II) sulfate [PMID 19549813]; fulvestrant [PMID 31601247]; lipopolysaccharide [PMID 35811015]; mono(2-ethylhexyl) phthalate [PMID 36695872]; sodium arsenite [PMID 29301061].
TMPRSS5 is in a complex with RORA.